Curated chemical-gene interactions, Comparative Toxicogenomics Database
Organism: Homo sapiens

Interactions in context:
- the compound inhibits the reaction [3'-O-(4-benzoyl)benzoyladenosine 5'-triphosphate results in increased activity of P2RX7 protein] (PMID 27481062)

Effects on cell and tissue processes:
- the compound inhibits the reaction [[3'-O-(4-benzoyl)benzoyladenosine 5'-triphosphate results in increased activity of P2RX7 protein] which affects calcium ion homeostasis], in HEK293 Cells (PMID 27481062)
- the compound inhibits the reaction [[P2RX7 protein results in increased susceptibility to Adenosine Triphosphate] which results in increased cell death], in HEK293 Cells (PMID 27481062)
- the compound inhibits the reaction [[3'-O-(4-benzoyl)benzoyladenosine 5'-triphosphate results in increased pore-forming activity] which results in increased uptake of YO-PRO 1], in HEK293 Cells (PMID 27481062)
- the compound inhibits the reaction [[Adenosine Triphosphate results in increased pore-forming activity] which results in increased uptake of YO-PRO 1], in HEK293 Cells (PMID 27481062)

Compound: ZINC09315614 (MeSH C000618335)
